RHEA:65324: chrodrimanin A + acetyl-CoA = chrodrimanin B + CoA

Left side:
- chrodrimanin A: CHEBI:156418; formula C25H30O7, charge 0; SMILES C[C@H]1OC(=O)c2c(O)cc3c(c2[C@H]1O)C[C@H]1[C@@]2(C)C=CC(=O)C(C)(C)[C@@H]2C[C@H](O)[C@]1(C)O3
- acetyl-CoA [acetyl-CoA(4−)]: CHEBI:57288; formula C23H34N7O17P3S, charge -4; SMILES CC(=O)SCCNC(=O)CCNC(=O)[C@H](O)C(C)(C)COP(=O)([O-])OP(=O)([O-])OC[C@H]1O[C@@H](n2cnc3c(N)ncnc32)[C@H](O)[C@@H]1OP(=O)([O-])[O-]
Right side:
- chrodrimanin B: CHEBI:156420; formula C27H32O8, charge 0; SMILES CC(=O)O[C@@H]1c2c3c(cc(O)c2C(=O)O[C@@H]1C)O[C@@]1(C)[C@@H](O)C[C@H]2C(C)(C)C(=O)C=C[C@]2(C)[C@@H]1C3
- CoA [coenzyme A(4−)]: CHEBI:57287; formula C21H32N7O16P3S, charge -4; SMILES CC(C)(COP(=O)([O-])OP(=O)([O-])OC[C@H]1O[C@@H](n2cnc3c(N)ncnc32)[C@H](O)[C@@H]1OP(=O)([O-])[O-])[C@@H](O)C(=O)NCCC(=O)NCCS
Reaction SMILES (left to right): [H][C@@]12CC3=C4C(=C(O)C=C3O[C@@]1(C)[C@@H](O)C[C@@]1([H])C(C)(C)C(=O)C=C[C@]21C)C(=O)O[C@H](C)[C@@H]4O.CC(=O)SCCNC(=O)CCNC(=O)[C@H](O)C(C)(C)COP(=O)([O-])OP(=O)([O-])OC[C@H]1O[C@@H](N2C=NC3=C2N=CN=C3N)[C@H](O)[C@@H]1OP(=O)([O-])[O-]>>[H][C@@]12CC3=C4C(=C(O)C=C3O[C@@]1(C)[C@@H](O)C[C@@]1([H])C(C)(C)C(=O)C=C[C@]21C)C(=O)O[C@H](C)[C@@H]4OC(C)=O.CC(C)(COP(=O)([O-])OP(=O)([O-])OC[C@H]1O[C@@H](N2C=NC3=C2N=CN=C3N)[C@H](O)[C@@H]1OP(=O)([O-])[O-])[C@@H](O)C(=O)NCCC(=O)NCCS
Status: approved, chemically balanced.

Enzymes curated in Swiss-Prot (1 proteins, 1 organisms):
- Talaromyces verruculosus (Penicillium verruculosum): cdmC, Acetyltransferase cdmC (A0A3G9GUR6; physiological direction left-to-right; experimental; PMID:30417647)

Literature: PMID:30417647
